Reaction: S-adenosyl-L-methionine:3-methyl-1,2-didehydro-2,3-dihydrosqualene C-methyltransferase
KEGG reaction R10168

[Equation]
S-Adenosyl-L-methionine + 3-Methyl-1,2-didehydro-2,3-dihydrosqualene <=> S-Adenosyl-L-homocysteine + 3,22-Dimethyl-1,2,23,24-tetradehydro-2,3,22,23-tetrahydrosqualene

[Compounds]
* S-Adenosyl-L-methionine (C00019, C15H22N6O5S)
* S-Adenosyl-L-homocysteine (C00021, C14H20N6O5S)
* 3-Methyl-1,2-didehydro-2,3-dihydrosqualene (C20411, C31H52)
* 3,22-Dimethyl-1,2,23,24-tetradehydro-2,3,22,23-tetrahydrosqualene (C20412, C32H54)

[Substrate-product pairs]
* S-Adenosyl-L-methionine / S-Adenosyl-L-homocysteine (RC00003)
* 3-Methyl-1,2-didehydro-2,3-dihydrosqualene / 3,22-Dimethyl-1,2,23,24-tetradehydro-2,3,22,23-tetrahydrosqualene (RC02680)

[Enzymes]
* squalene methyltransferase (EC 2.1.1.262)

[Comment]
* the second step of two-step reaction (see R10169, R10167+R10168)

[Cross-references]
* RHEA: 34654
